Fast acting allosteric phosphofructokinase inhibitors block trypanosome glycolysis and cure acute African trypanosomiasis in mice
Fast acting allosteric phosphofructokinase inhibitors block trypanosome glycolysis and cure acute African trypanosomiasis in mice. Iain W. McNae, et al. Nat Commun. 2021;12:1052. PMC7887271, Fig. 1

The first seven enzymes of the glycolytic pathway, from hexokinase to phosphoglycerate kinase, are sequestered in peroxisome-related organelles called glycosomes. Glucose, taken up by the trypanosome from the blood, enters the glycosomes and is converted stepwise via glucose 6-phosphate (glc-6-P), fructose 6-phosphate (fru-6-P), fructose 1,6-bisphosphate (fru-1,6-BP), glyceraldehyde 3-phosphate (G-3-P) and glycerate 1,3-bisphosphate (G-1,3-BP), which is the precursor of 3-phosphoglycerate (3-PGA) that exits the organelles. The last three steps occur in the cytosol with the conversion of 3-PGA to 2-PGA, the precursor of phosphoenolpyruvate (PEP) which is converted to pyruvate. Inside glycosomes, the use of ATP by hexokinase and PFK, and its formation by phosphoglycerate kinase are balanced. Net ATP synthesis by pyruvate kinase occurs in the cytosol. NADH formed inside the glycosomes by glyceraldehyde-3-phosphate dehydrogenase is re-oxidised by a glycosomal NADH-dependent glycerol-3-phosphate dehydrogenase, an electron shuttle involving glycerol 3-phosphate (glyc-3-P) and dihydroxyacetone phosphate (DHAP), and a mitochondrial FAD-dependent glycerol-3-phosphate oxidase system not coupled to ATP synthesis. The trypanosomes can also take up glycerol, to be converted into pyruvate with a net ATP synthesis of 1 ATP/glycerol, or be used in gluconeogenesis to form glucose 6-phosphate.
